Enzyme: RBR-type E3 ubiquitin transferase
EC 2.3.2.31
Class: Transferases > Acyltransferases > Aminoacyltransferases
Systematic name: [E2 ubiquitin-conjugating enzyme]-S-ubiquitinyl-L-cysteine:acceptor protein ubiquitin transferase (isopeptide bond-forming; RBR-type)

[Reaction]
* [E2 ubiquitin-conjugating enzyme]-S-ubiquitinyl-L-cysteine + [acceptor protein]-L-lysine = [E2 ubiquitin-conjugating enzyme]-L-cysteine + [acceptor protein]-N6-ubiquitinyl-L-lysine (overall reaction)
* (1a) [E2 ubiquitin-conjugating enzyme]-S-ubiquitinyl-L-cysteine + [RBR-type E3 ubiquitin transferase]-L-cysteine = [E2 ubiquitin-conjugating enzyme]-L-cysteine + [RBR-type E3 ubiquitin transferase]-S-ubiquitinyl-L-cysteine
* (1b) [RBR-type E3 ubiquitin transferase]-S-ubiquitinyl-L-cysteine + [acceptor protein]-L-lysine = [RBR-type E3 ubiquitin transferase]-L-cysteine + [acceptor protein]-N6-ubiquitinyl-L-lysine

[Substrates]
* [E2 ubiquitin-conjugating enzyme]-S-ubiquitinyl-L-cysteine; [acceptor protein]-L-lysine; [RBR-type E3 ubiquitin transferase]-L-cysteine; [RBR-type E3 ubiquitin transferase]-S-ubiquitinyl-L-cysteine

[Products]
* [E2 ubiquitin-conjugating enzyme]-L-cysteine; [acceptor protein]-N6-ubiquitinyl-L-lysine; [RBR-type E3 ubiquitin transferase]-S-ubiquitinyl-L-cysteine; [RBR-type E3 ubiquitin transferase]-L-cysteine

[Comment]
* RBR-type E3 ubiquitin transferases have two RING fingers separated by an internal motif (IBR, for In Between RING). The enzyme interacts with the CRL (Cullin-RING ubiquitin Ligase) complexes formed by certain RING-type E3 ubiquitin transferase (see EC 2.3.2.27), which include a neddylated cullin scaffold protein and a substrate recognition module. The RING1 domain binds an EC 2.3.2.23, E2 ubiquitin-conjugating enzyme, and transfers the ubiquitin that is bound to it to an internal cysteine residue in the RING2 domain, followed by the transfer of the ubiquitin from RING2 to the substrate [4]. Once the substrate has been ubiquitylated by the RBR-type ligase, it can be ubiqutylated further using ubiquitin carried directly on E2 enzymes, in a reaction catalysed by EC 2.3.2.27. Activity of the RBR-type enzyme is dependent on neddylation of the cullin protein in the CRL complex [2,4]. cf. EC 2.3.2.26, HECT-type E3 ubiquitin transferase, EC 2.3.2.27, RING-type E3 ubiquitin transferase, and EC 2.3.2.32, cullin-RING-type E3 NEDD8 transferase.

[Orthologs]
* ariadne-1 (ARIH1, K11968): human ARIH1; budding yeast HEL1; Arabidopsis ARI12, ARI5, ARI8, ARI2, ARI7, ARI10, ARI9, ARI11, ARI1
* ariadne-2 (ARIH2, K11969): human ARIH2
* parkin (PARK2, K04556): human PRKN
* E3 ubiquitin-protein ligase RNF168 (RNF168, K20779): human RNF168
* E3 ubiquitin-protein ligase RNF183 (RNF183, K22157): human RNF183
* E3 ubiquitin-protein ligase RNF19B (RNF19B, K11973): human RNF19B
* ankyrin repeat and IBR domain-containing protein 1 (ANKIB1, K11967): human ANKIB1
* E3 ubiquitin-protein ligase RNF217 (RNF217, IBRDC1, K11977): human RNF217
* E3 ubiquitin-protein ligase RNF14 (RNF14, ARA54, K11971): human RNF14; budding yeast ITT1; Arabidopsis NHL8
* E3 ubiquitin-protein ligase RNF144 (RNF144, K11975): human RNF144B, RNF144A; Arabidopsis AT3G14250, AT3G53690
* E3 ubiquitin-protein ligase RNF34 (RNF34, K20804): human RFFL, RNF34
* E3 ubiquitin-protein ligase RNF31 (RNF31, HOIP, K11974): human RNF31
* E3 ubiquitin-protein ligase RNF169 (RNF169, K20805): human RNF169
* E3 ubiquitin-protein ligase RNF216 (RNF216, TRIAD3, K11976): human RNF216
* RanBP-type and C3HC4-type zinc finger-containing protein 1 (RBCK1, HOIL1, K10630): human RBCK1
* E3 ubiquitin-protein ligase RNF19A (RNF19A, K11972): human RNF19A

[History]
* EC 2.3.2.31 created 2017

[References]
* Wenzel DM et al. UBCH7 reactivity profile reveals parkin and HHARI to be RING/HECT hybrids. Nature 474:105-8 (2011) PMID:21532592
* Kelsall IR et al. TRIAD1 and HHARI bind to and are activated by distinct neddylated Cullin-RING ligase complexes. EMBO J 32:2848-60 (2013) PMID:24076655
* Duda DM et al. Structure of HHARI, a RING-IBR-RING ubiquitin ligase: autoinhibition of an Ariadne-family E3 and insights into ligation mechanism. Structure 21:1030-41 (2013) PMID:23707686
* Scott DC et al. Two Distinct Types of E3 Ligases Work in Unison to Regulate Substrate Ubiquitylation. Cell 166:1198-1214.e24 (2016) PMID:27565346
